Relations between molecules in a Homo sapiens pathway from NCI Pathway Interaction Database.
The pairs below are inferred automatically from reactions and complexes. Any citations are for those, not for the pair itself.

Found in complexes with one another: PDGFA, PDGFB, PDGFRA, PDGFRB [PMID 7679113, 11331882, 14681455, 15207811, 18483217].
Found in complexes with one another: PDGFC, PDGFRA, PDGFRB [PMID 14681455, 15207811].
Found in complexes with one another: PDGFD, PDGFRA, PDGFRB [PMID 11331882, 14681455, 15207811].

Genes (6): PDGFA, PDGFB, PDGFC, PDGFD, PDGFRA, PDGFRB

Pathway: PDGF receptor signaling network